Regulator: DUSP26
Type: protein
Organism: Homo sapiens
Identifier: Q9BV47
Protein name: Dual specificity protein phosphatase 26

Targets:
DUSP26 down-regulates the activity of FADD by dephosphorylation at Ser194. PMID 24548998
DUSP26 down-regulates the activity of FGFR1 by dephosphorylation. PMID 28701747
DUSP26 down-regulates the activity of NTRK1 by dephosphorylation. PMID 28701747
DUSP26 down-regulates TP53 by dephosphorylation at Ser37, Ser20. PMID 20562916
DUSP26 down-regulates the activity of TP53 by dephosphorylation at Ser37, Ser20. PMID 20562916